nutlin 3
Mus musculus, Comparative Toxicogenomics Database, MeSH C482205

Nutlin 3 results in increased expression of mRNA:
- Bax, Cdkn1a, Mdm2, Perp (PMID 16949053)

Nutlin 3 results in increased activity of protein:
- Trp53 (PMID 16949053)

Nutlin 3 results in increased expression of protein:
- Trp53 (PMID 16949053)

Interactions in context:
- nutlin 3 inhibits the reaction [Cisplatin results in increased expression of BAX protein] (PMID 32856486)
- nutlin 3 inhibits the reaction [Cisplatin results in decreased expression of BCL2 protein] (PMID 32856486)
- nutlin 3 inhibits the reaction [Cisplatin results in increased cleavage of CASP3 protein] (PMID 32856486)
- nutlin 3 inhibits the reaction [Cisplatin results in increased expression of CST3 protein] (PMID 32856486)
- nutlin 3 inhibits the reaction [Cisplatin results in increased expression of HES1 protein] (PMID 32856486)
- nutlin 3 inhibits the reaction [Cisplatin results in increased expression of LCN2 protein] (PMID 32856486)
- nutlin 3 inhibits the reaction [Cisplatin results in increased expression of MDM2 protein] (PMID 32856486)
- nutlin 3 inhibits the reaction [Cisplatin results in increased expression of NOTCH1 protein] (PMID 32856486)

Effects on cell and tissue processes:
- nutlin 3 inhibits the reaction [Cisplatin results in increased apoptotic chromosome condensation], in Kidney (PMID 32856486)
- nutlin 3 inhibits the reaction [Cisplatin results in increased apoptotic process], in Kidney (PMID 32856486)
- nutlin 3 inhibits the reaction [[Cisplatin affects regulation of glomerular filtration] which results in decreased glomerular filtration], in Kidney (PMID 32856486)
- nutlin 3 inhibits the reaction [Cisplatin results in increased necrotic cell death], in Kidney (PMID 32856486)
